Pathway: peptidoglycan recycling
Organism: Shewanella baltica (strain OS195)

Class: Cell wall biogenesis

Member: Anhydro-N-acetylmuramic acid kinase, gene anmK (Sbal195_1245), UniProt A9L5K3, EC 2.7.1.170
  1,6-anhydro-N-acetyl-beta-muramate + ATP + H2O = N-acetyl-D-muramate 6-phosphate + ADP + H(+) [RHEA:24952]
  Function: Catalyzes the specific phosphorylation of 1,6-anhydro-N-acetylmuramic acid (anhMurNAc) with the simultaneous cleavage of the 1,6-anhydro ring, generating MurNAc-6-P. Is required for the utilization of anhMurNAc either imported from the medium or derived from its own cell wall murein, and thus plays a role in cell wall recycling.
  Evidence for the pathway: by sequence model
